MNXR153079: Bile acid Coenzyme A: amino acid N-acyltransferase

Reaction: chenodeoxycholoyl-CoA + glycine = H(+) + CoA + Glycochenodeoxycholate
Mass and charge balanced.
EC numbers: 2.3.1.65 (bile acid-CoA:amino acid N-acyltransferase)

The same reaction in each source database:
- BiGG BAAT4x (Bile acid Coenzyme A: amino acid N-acyltransferase): Coenzyme A + Glycochenodeoxycholate = Chenodeoxycholoyl coenzyme a + Glycine
